Activation, AhR leads to Increase, Liver steatosis
Key event relationship 3219, AOP-Wiki
Upstream event: Activation, AhR
Downstream event: Increase, Liver steatosis

Taxa (evidence): human (moderate), Rattus norvegicus (high), Mus musculus (high)

Part of:
- AhR activation leading to liver fibrosis (AOP 494)

Description:
The aryl hydrocarbon receptor (AhR) is a ligand-activated transcription factor that mediates cellular responses to environmental toxins, dietary components, and endogenous metabolites. Upon ligand binding, AhR translocates to the nucleus, dimerizes with the aryl hydrocarbon receptor nuclear translocator (ARNT), and binds to xenobiotic response elements (XREs) in the promoter regions of target genes. While its primary function involves detoxification through the regulation of cytochrome P450 enzymes (e.g., CYP1A1, CYP1B1), chronic or excessive AhR activation is implicated in metabolic disorders, including liver steatosis (PMID: 34830313, PMID: 37284280).
AhR activation modulates lipid homeostasis through the upregulation of key lipogenic pathways. It regulates the expression of sterol regulatory element-binding protein 1c (SREBP-1c), a master regulator of fatty acid and triglyceride synthesis (PMID: 29694888). Increased SREBP-1c expression enhances the transcription of lipogenic enzymes, such as acetyl-CoA carboxylase (ACC) and fatty acid synthase (FASN), leading to de novo lipogenesis (PMID: 21029304). Concurrently, AhR increases the expression of CD36, a key transporter of fatty acids, which contributes to the import of these molecules in the cytoplasm and subsequently to de novo lipogenesis (PMID: 20303349).
AhR activation also drives liver steatosis by inducing inflammatory responses. It promotes the production of pro-inflammatory cytokines, such as interleukin-6 (IL-6) and tumor necrosis factor-alpha (TNF-α) (PMID: 27713108). This inflammatory milieu exacerbates hepatic lipid accumulation by impairing insulin signaling, which further upregulates SREBP-1c activity. Additionally, AhR activation increases the production of reactive oxygen species (ROS), leading to oxidative stress, lipid peroxidation, and hepatocyte injury, all of which contribute to the pathogenesis of steatosis (PMID: 34830313). Furthermore, AhR-mediated repression of fibroblast growth factor 21 (FGF21), a hormone critical for lipid metabolism and insulin sensitivity, has been implicated in exacerbating steatosis (PMID: 27226639).

Evidence collection:
Evidence supporting this KER was identified through a targeted literature search of PubMed, complemented by reference tracking from relevant primary studies and existing AOP-Wiki entries. Searches were last updated in August 2026 and used combinations of the terms “aryl hydrocarbon receptor”, “AhR” or “AHR” with “hepatic steatosis”, “fatty liver”, “NAFLD”, “MASLD”, “hepatic lipid accumulation”, “triglyceride”, “CD36”, “fatty acid uptake” and “fatty acid oxidation”. Studies were prioritized when they simultaneously assessed AhR activation or inhibition and hepatic lipid accumulation and when they included genetic or pharmacological manipulation of AhR or downstream mediators. Evidence was considered across mammalian in vivo models and human-relevant hepatic in vitro systems. Particular attention was paid to studies providing mechanistic evidence, temporal or dose-response information, and loss-of-function or rescue experiments. Reviews were used to identify additional primary literature but were not considered primary empirical evidence.

Biological plausibility:
Activation of AhR can directly alter hepatic lipid homeostasis through several mechanistically interconnected processes. In mice, constitutive hepatic AhR activation induces spontaneous triglyceride accumulation and steatosis, associated with increased expression of the fatty-acid transporter CD36 and other fatty-acid transport proteins, decreased fatty-acid oxidation, reduced hepatic triglyceride export and increased oxidative stress. CD36 has been identified as a direct transcriptional target of AhR, and deletion of CD36 markedly attenuates the steatotic effect of AhR agonism, providing experimental support for a causal AhR–lipid accumulation relationship (PMID: 20303349)
Additional loss-of-function evidence supports this relationship. AhR-deficient mice are protected against high-fat-diet-induced hepatic steatosis, and display altered expression of genes involved in fatty-acid uptake and lipid metabolism. In another experimental model, activation of the AhR–CD36 axis increased hepatocyte lipid uptake and hepatic steatosis, whereas AhR knockdown or pharmacological antagonism reduced lipid accumulation (PMID: 25907315)
Taken together, these findings provide a biologically plausible mechanism whereby sustained hepatic AhR activation can shift the balance between fatty-acid uptake, synthesis, oxidation and export toward hepatic lipid accumulation.

Empirical evidence:
There is temporal concordance as AhR activation leads to adaptative responses in the liver including metabolic switch. In tumor cells, AhR activation is associated with a Warburg effect and increased glycolytic activity; subsequently, mitochondrial metabolism is decreased which is consistent with liver steatosis that depends on lipid catabolism mainly observed in the mitochondrial matrix with beta-oxidation (PMID: 26582802).

Uncertainties and inconsistencies:
The relationship is context-dependent. AhR is activated by structurally and functionally diverse endogenous and exogenous ligands, and not all forms of AhR activation promote steatosis. For example, the endogenous AhR agonist cinnabarinic acid has been reported to reduce hepatic lipid uptake and steatosis in experimental models through an AhR-dependent mechanism. Thus, the direction and magnitude of the metabolic response may depend on ligand identity, duration and magnitude of AhR activation, tissue and cellular context, and underlying metabolic status (PMID: 35933113).

Quantitative understanding:
There are no quantitative data.

Taxonomic applicability:
- Human : PMID: 31401392
- Rat: PMID: 34848246
- Mouse : PMID: 34830313, PMID: 27713108

References:
Fling RR, Zacharewski TR. Aryl Hydrocarbon Receptor (AhR) Activation by 2,3,7,8-Tetrachlorodibenzo-p-Dioxin (TCDD) Dose-Dependently Shifts the Gut Microbiome Consistent with the Progression of Non-Alcoholic Fatty Liver Disease. Int J Mol Sci. 2021 Nov 18;22(22):12431. doi: 10.3390/ijms222212431. PMID: 34830313; PMCID: PMC8625315.
Patil NY, Friedman JE, Joshi AD. Role of Hepatic Aryl Hydrocarbon Receptor in Non-Alcoholic Fatty Liver Disease. Receptors (Basel). 2023 Mar;2(1):1-15. doi: 10.3390/receptors2010001. Epub 2023 Jan 4. PMID: 37284280; PMCID: PMC10240927.
Krishnan S, Ding Y, Saedi N, Choi M, Sridharan GV, Sherr DH, Yarmush ML, Alaniz RC, Jayaraman A, Lee K. Gut Microbiota-Derived Tryptophan Metabolites Modulate Inflammatory Response in Hepatocytes and Macrophages. Cell Rep. 2018 Apr 24;23(4):1099-1111. doi: 10.1016/j.celrep.2018.03.109. Erratum in: Cell Rep. 2019 Sep 17;28(12):3285. doi: 10.1016/j.celrep.2019.08.080. PMID: 29694888; PMCID: PMC6392449.
Ferré P, Foufelle F. Hepatic steatosis: a role for de novo lipogenesis and the transcription factor SREBP-1c. Diabetes Obes Metab. 2010 Oct;12 Suppl 2:83-92. doi: 10.1111/j.1463-1326.2010.01275.x. PMID: 21029304.
Lee JH, Wada T, Febbraio M, He J, Matsubara T, Lee MJ, Gonzalez FJ, Xie W. A novel role for the dioxin receptor in fatty acid metabolism and hepatic steatosis. Gastroenterology. 2010 Aug;139(2):653-63. doi: 10.1053/j.gastro.2010.03.033. Epub 2010 Mar 17. PMID: 20303349; PMCID: PMC2910786.
Duval C, Teixeira-Clerc F, Leblanc AF, Touch S, Emond C, Guerre-Millo M, Lotersztajn S, Barouki R, Aggerbeck M, Coumoul X. Chronic Exposure to Low Doses of Dioxin Promotes Liver Fibrosis Development in the C57BL/6J Diet-Induced Obesity Mouse Model. Environ Health Perspect. 2017 Mar;125(3):428-436. doi: 10.1289/EHP316. Epub 2016 Oct 7. PMID: 27713108; PMCID: PMC5332187.
Girer NG, Murray IA, Omiecinski CJ, Perdew GH. Hepatic Aryl Hydrocarbon Receptor Attenuates Fibroblast Growth Factor 21 Expression. J Biol Chem. 2016 Jul 15;291(29):15378-87. doi: 10.1074/jbc.M116.715151. Epub 2016 May 25. PMID: 27226639; PMCID: PMC4946947.
Xia H, Zhu X, Zhang X, Jiang H, Li B, Wang Z, Li D, Jin Y. Alpha-naphthoflavone attenuates non-alcoholic fatty liver disease in oleic acid-treated HepG2 hepatocytes and in high fat diet-fed mice. Biomed Pharmacother. 2019 Oct;118:109287. doi: 10.1016/j.biopha.2019.109287. Epub 2019 Aug 8. PMID: 31401392.
Eti NA, Flor S, Iqbal K, Scott RL, Klenov VE, Gibson-Corley KN, Soares MJ, Ludewig G, Robertson LW. PCB126 induced toxic actions on liver energy metabolism is mediated by AhR in rats. Toxicology. 2022 Jan 30;466:153054. doi: 10.1016/j.tox.2021.153054. Epub 2021 Nov 27. PMID: 34848246; PMCID: PMC8748418.